Regulon: Mce2R regulon
Species: Nocardioides sp. JS614
Database: RegPrecise 3
Biological process: Fatty acid metabolism
Regulator family: GntR/Others
Regulator locus tag: Noca_0011
Regulog: Mce2R - Frankineae/Propionibacterineae/Pseudonocardiaceae
Regulator type: Transcription factor
Size: 2 genes in 1 operons
Method: comparative genomics reconstruction; positions are relative to the first gene's start codon

Regulated operons:
- mce2R-fah. Site: CAATCTGGTCTGACCACTTGA at -36 (score 5.5). Genes: mce2R (Noca_0011): Transcriptional regulator, GntR family; fah (Noca_0010): Fatty acid hydroxylase FAH1P.
